ArgR regulon
Eubacterium eligens ATCC 27750, RegPrecise 3

Biological process: Arginine biosynthesis
Effector: Arginine
Regulator family: ArgR
Regulator locus tag: EUBELI_01081
Regulog: ArgR - Clostridia-3
Regulator type: Transcription factor
Regulation mode: repressor (activator)
Size: 8 genes in 3 operons
Method: comparative genomics reconstruction; positions are relative to the first gene's start codon

Regulated operons:
- argC-argJ-argB-argD-COG2182. Sites: ATACATTAATATACAA at -164 (score 4.6); ATGTATAAATATAAAT at -143 (score 5.6). Genes: argC (EUBELI_00593): N-acetyl-gamma-glutamyl-phosphate reductase (EC 1.2.1.38); argJ (EUBELI_00594): Glutamate N-acetyltransferase (EC 2.3.1.35) / N-acetylglutamate synthase (EC 2.3.1.1); argB (EUBELI_00595): Acetylglutamate kinase (EC 2.7.2.8); argD (EUBELI_00596): Acetylornithine aminotransferase (EC 2.6.1.11); COG2182 (EUBELI_00597): Periplasmic binding protein-like II.
- argG. Sites: ATTTATATTTATACAT at -149 (score 5.6); TTGTATATTAATGTAT at -128 (score 4.6). Genes: argG (EUBELI_00592): Argininosuccinate synthase (EC 6.3.4.5).
- carA-carB. Site: ATGCATTTTTATGCAA at -182 (score 5.1). Genes: carA (EUBELI_20411): Carbamoyl-phosphate synthase small chain (EC 6.3.5.5); carB (EUBELI_20410): Carbamoyl-phosphate synthase large chain (EC 6.3.5.5).
